# ODAD4
Type: protein
Organism: Homo sapiens
Identifier: Q96NG3
Protein name: Outer dynein arm-docking complex subunit 4

Targets:
ODAD4 up-regulates Cilium_movement (phenotype) (indirect). PMID 27486780
ODAD4 up-regulates the activity of Axonemal_Dynein (protein family) by binding. PMID 33347437